iYS854: Energy Production and Conversion
Organism: Staphylococcus aureus subsp. aureus USA300_TCH1516
73 reactions and 106 genes.

1. 6-phospho-beta-glucosidase, EC 3.2.1.86
   H2O + Salicin 6-phosphate <-> 2-(Hydroxymethyl)phenol + D-Glucose 6-phosphate  (cytosol)
   Genes: USA300HOU_RS01380
   MetaNetX MNXR95104

2. Salicin 6-phosphate glucohydrolase
   H2O + Salicin 6-phosphate <-> 2-(Hydroxymethyl)phenol + Beta D glucose 6 phosphate  (cytosol)
   Genes: USA300HOU_RS01380

3. Glucose-6-phosphate phosphatase, EC 3.1.3.9, 3.1.3.58
   D-Glucose 6-phosphate + H2O -> D-Glucose + Phosphate  (cytosol)
   Rhea 16691, 16689; KEGG R00303; MetaNetX MNXR99912

4. Glucose-6-phosphate isomerase, EC 5.3.1.9
   D-Glucose 6-phosphate <-> D-Fructose 6-phosphate  (cytosol)
   Genes: USA300HOU_RS04775
   MetaNetX MNXR102535

5. Phosphofructokinase, EC 2.7.1.11
   ATP + D-Fructose 6-phosphate -> ADP + D-Fructose 1,6-bisphosphate + H+  (cytosol)
   Genes: USA300HOU_RS09010
   Rhea 16111, 16109; MetaNetX MNXR102507

6. Fructose-bisphosphate aldolase, EC 4.1.2.13
   D-Fructose 1,6-bisphosphate <-> Dihydroxyacetone phosphate + Glyceraldehyde 3-phosphate  (cytosol)
   Genes: USA300HOU_RS14125 or USA300HOU_RS11470
   Rhea 14729, 14732; KEGG R01068; MetaNetX MNXR99459

7. Sedoheptulose 1,7-bisphosphate D-glyceraldehyde-3-phosphate-lyase, EC 4.1.2.13
   Sedoheptulose 1,7-bisphosphate <-> Dihydroxyacetone phosphate + D-Erythrose 4-phosphate  (cytosol)
   Genes: USA300HOU_RS14125 or USA300HOU_RS11470
   Rhea 30167, 30170; KEGG R01829; MetaNetX MNXR99461

8. Triose-phosphate isomerase, EC 5.3.1.1
   Dihydroxyacetone phosphate <-> Glyceraldehyde 3-phosphate  (cytosol)
   Genes: USA300HOU_RS04195
   Rhea 18587, 18588; KEGG R01015; MetaNetX MNXR104918

9. Glyceraldehyde-3-phosphate dehydrogenase
   Glyceraldehyde 3-phosphate + NAD+ + Phosphate -> 3-Phospho-D-glyceroyl phosphate + NADH  (cytosol)
   Genes: USA300HOU_RS04185

10. Glyceraldehyde-3-phosphate dehydrogenase (NADP)
   3-Phospho-D-glyceroyl phosphate + NADPH -> Glyceraldehyde 3-phosphate + NADP+ + Phosphate  (cytosol)
   Genes: USA300HOU_RS08940

11. Transketolase, EC 2.2.1.1
   Alpha-D-Ribose 5-phosphate + D-Xylulose 5-phosphate <-> Glyceraldehyde 3-phosphate + Sedoheptulose 7-phosphate  (cytosol)
   Genes: USA300HOU_RS06830
   MetaNetX MNXR104868

12. Transketolase, EC 2.2.1.1
   D-Erythrose 4-phosphate + D-Xylulose 5-phosphate <-> D-Fructose 6-phosphate + Glyceraldehyde 3-phosphate  (cytosol)
   Genes: USA300HOU_RS06830
   Rhea 27627, 27628; KEGG R01830; MetaNetX MNXR104869

13. Transaldolase, EC 2.2.1.2
   Glyceraldehyde 3-phosphate + Sedoheptulose 7-phosphate <-> D-Erythrose 4-phosphate + D-Fructose 6-phosphate  (cytosol)
   Genes: USA300HOU_RS09455
   Rhea 17056, 17055; KEGG R01827; MetaNetX MNXR104715

14. Phosphofructokinase (s7p)
   ATP + Sedoheptulose 7-phosphate -> ADP + Sedoheptulose 1,7-bisphosphate  (cytosol)
   Genes: USA300HOU_RS09010

15. Phosphoglycerate kinase, EC 2.7.2.3
   3-Phospho-D-glycerate + ATP <-> 3-Phospho-D-glyceroyl phosphate + ADP  (cytosol)
   Genes: USA300HOU_RS04190
   Rhea 14801, 14804; KEGG R01512; MetaNetX MNXR102538

16. Fructose-bisphosphatase, EC 3.1.3.11
   D-Fructose 1,6-bisphosphate + H2O -> D-Fructose 6-phosphate + Phosphate  (cytosol)
   Genes: USA300HOU_RS13640
   Rhea 11067, 11065; MetaNetX MNXR99465

17. 2  3  cyclic nucleotide 2  phosphodiesterase  2  3  cyclic UMP, EC 3.1.4.16
   2',3'-Cyclic UMP + H2O <-> 3 UMP + H+  (cytosol)
   Genes: USA300HOU_RS05075 or USA300HOU_RS00765
   Rhea 27879, 27881; KEGG R03538; MetaNetX MNXR94723

18. Arabinose reductase, EC 1.1.1.21, 1.1.1.2
   L-Arabinose + H+ + NADPH <-> L Arabinitol + NADP+  (cytosol)
   Genes: USA300HOU_RS03800 or USA300HOU_RS09485
   MetaNetX MNXR95911

19. R R  butanediol dehydrogenase, EC 1.1.1.4
   R R 2 3 Butanediol + NAD+ <-> R Acetoin + H+ + NADH  (cytosol)
   Genes: USA300HOU_RS00665
   MetaNetX MNXR96327

20. ATP synthase (four protons for one ATP)
   ADP [cytosol] + 2.4 H+ [extracellular space] + Phosphate [cytosol] <-> ATP [cytosol] + H2O [cytosol] + 1.4 H+ [cytosol]
   Genes: USA300HOU_RS11380 and USA300HOU_RS11355 and USA300HOU_RS11375 and USA300HOU_RS11360 and USA300HOU_RS11365 and USA300HOU_RS11395 and USA300HOU_RS11385 and USA300HOU_RS11390 and USA300HOU_RS11370

21. 2-dehydro-3-deoxy-phosphogluconate aldolase, EC 4.1.2.14, 4.1.2.55
   2-Dehydro-3-deoxy-D-gluconate 6-phosphate -> Glyceraldehyde 3-phosphate + Pyruvate  (cytosol)
   Rhea 17092, 17091; KEGG R05605; MetaNetX MNXR97897

22. Acetolactate synthase, EC 2.2.1.6
   H+ + Pyruvate + Thiamine diphosphate -> CO2 + Hydroxy ethyl Thiamin diphosphate  (cytosol)
   Genes: USA300HOU_RS05460 and USA300HOU_RS05455
   MetaNetX MNXR95272

23. 2-alpha-Hydroxyethylthiamine diphosphate lipoamide
   Hydroxy ethyl Thiamin diphosphate + Lipoamide -> S-Acetyldihydrolipoamide + Thiamine diphosphate  (cytosol)
   Genes: USA300HOU_RS05460 and USA300HOU_RS05455

24. Pyruvate dehydrogenase (dihydrolipoamide) reversible, EC 2.3.1.168, 2.3.1.12
   S-Acetyldihydrolipoamide + CoA <-> Acetyl-CoA + Dihydrolipoamide  (cytosol)
   Genes: USA300HOU_RS05465
   MetaNetX MNXR102430

25. Acetaldehyde dehydrogenase (acetylating), EC 1.2.1.10
   Acetyl-CoA + H+ + NADH -> Acetaldehyde + CoA + NAD+  (cytosol)
   Genes: USA300HOU_RS00795
   Rhea 23290, 23291; KEGG R00228; MetaNetX MNXR95210

26. Alcohol dehydrogenase  reverse rxn  acetaldehyde   ethanol, EC 1.1.1.71, 1.1.1.1
   Acetaldehyde + H+ + NADH -> Ethanol + NAD+  (cytosol)
   Genes: USA300HOU_RS03215 or USA300HOU_RS12825 or USA300HOU_RS00275
   Rhea 25292, 25290; KEGG R00754; MetaNetX MNXR95725

27. Citrate synthase, EC 2.3.3.16, 2.3.3.1, 2.3.3.3
   Acetyl-CoA + H2O + Oxaloacetate -> Citrate + CoA + H+  (cytosol)
   Genes: USA300HOU_RS08985 or USA300HOU_RS00635
   Rhea 16847, 16846; KEGG R00351; MetaNetX MNXR96920

28. Aconitase (half-reaction A, Citrate hydro-lyase), EC 4.2.1.3
   Citrate <-> Cis-Aconitate + H2O  (cytosol)
   Genes: USA300HOU_RS06870
   Rhea 10230, 10229; KEGG R01325; MetaNetX MNXR95386

29. Aconitase (half-reaction B, Isocitrate hydro-lyase), EC 4.2.1.3
   Cis-Aconitate + H2O <-> Isocitrate  (cytosol)
   Genes: USA300HOU_RS06870
   Rhea 22145, 22144; KEGG R01900; MetaNetX MNXR95387

30. Isocitrate:NADP+ oxidoreductase (decarboxylating)
   Isocitrate + NADP+ <-> H+ + NADPH + Oxalosuccinate  (cytosol)
   Genes: USA300HOU_RS08980

31. Oxalosuccinate carboxy-lyase (2-oxoglutarate-forming)
   H+ + Oxalosuccinate -> 2-Oxoglutarate + CO2  (cytosol)
   Genes: USA300HOU_RS08980

32. 2-Oxogluterate dehydrogenase, EC 1.2.1.52, 2.3.1.61, 1.8.1.4, 1.2.4.2
   2-Oxoglutarate + CoA + NAD+ -> CO2 + NADH + Succinyl-CoA  (cytosol)
   Genes: USA300HOU_RS07205 and USA300HOU_RS07210
   Rhea 27789, 27788; KEGG R08549; MetaNetX MNXR95655

33. Succinyl-CoA synthetase (ADP-forming), EC 6.2.1.5
   ATP + CoA + Succinate <-> ADP + Phosphate + Succinyl-CoA  (cytosol)
   Genes: USA300HOU_RS06265 and USA300HOU_RS06270
   Rhea 17664, 17663; KEGG R00405; MetaNetX MNXR104635

34. Glutamate synthase (NADPH), EC 1.4.1.13
   2-Oxoglutarate + L-Glutamine + H+ + NADPH -> 2 L-Glutamate + NADP+  (cytosol)
   Genes: USA300HOU_RS02375 and USA300HOU_RS02380
   Rhea 15503, 15501; KEGG R00114; MetaNetX MNXR100291

35. Glutamine synthetase, EC 6.3.1.2
   ATP + L-Glutamate + Ammonium -> ADP + L-Glutamine + H+ + Phosphate  (cytosol)
   Genes: USA300HOU_RS06590
   Rhea 16172, 16171; KEGG R00253; MetaNetX MNXR100024

36. Glutaminase, EC 6.3.5.2, 4.3.3.6, 6.3.5.5, 1.4.7.1, 6.3.5.4, 3.5.1.2, 6.3.4.2, 1.4.1.13, 3.5.1.38
   L-Glutamine + H2O -> L-Glutamate + Ammonium  (cytosol)
   Genes: USA300HOU_RS02735 and USA300HOU_RS02730
   Rhea 15892, 15889; KEGG R00256; MetaNetX MNXR100030

37. Glutamate dehydrogenase  NAD, EC 1.4.1.3, 1.4.1.2, 1.4.1.4
   L-Glutamate + H2O + NAD+ <-> 2-Oxoglutarate + H+ + NADH + Ammonium  (cytosol)
   Genes: USA300HOU_RS04750
   Rhea 15135, 15136; KEGG R00243; MetaNetX MNXR100085

38. Citrate lyase, EC 4.1.3.6
   Citrate -> Acetate + Oxaloacetate  (cytosol)
   Rhea 10763, 10762; KEGG R00362; MetaNetX MNXR96731

39. Acetate kinase, EC 2.7.2.15, 2.7.2.1
   Acetate + ATP <-> Acetyl phosphate + ADP  (cytosol)
   Genes: USA300HOU_RS09075
   Rhea 11354, 11355; KEGG R00315; MetaNetX MNXR95269

40. Acylphosphatase (2)
   Acetyl phosphate + H2O -> Acetate + 2 H+ + Phosphate  (cytosol)
   Genes: USA300HOU_RS07155

41. Acetyl-CoA synthetase
   Acetate + ATP + CoA + H+ -> Acetyl-CoA + AMP + Diphosphate  (cytosol)
   Genes: USA300HOU_RS09200

42. Phosphotransacetylase, EC 2.3.1.8
   Acetyl-CoA + Phosphate <-> Acetyl phosphate + CoA  (cytosol)
   Genes: USA300HOU_RS03075
   Rhea 19521, 19523; KEGG R00230; MetaNetX MNXR103319

43. Phosphoenolpyruvate carboxykinase, EC 4.1.1.49
   ATP + Oxaloacetate -> ADP + CO2 + Phosphoenolpyruvate  (cytosol)
   Genes: USA300HOU_RS09500
   Rhea 18620, 18618; KEGG R00341; MetaNetX MNXR103099

44. Enolase, EC 4.2.1.11
   D-Glycerate 2-phosphate <-> H2O + Phosphoenolpyruvate  (cytosol)
   Genes: USA300HOU_RS04205
   Rhea 10166, 10165; KEGG R00658; MetaNetX MNXR97932

45. Pyruvate kinase, EC 2.7.1.40
   ADP + H+ + Phosphoenolpyruvate -> ATP + Pyruvate  (cytosol)
   Genes: USA300HOU_RS09005
   Rhea 18160, 18159; KEGG R00200; MetaNetX MNXR103371

46. D-lactate dehydrogenase, EC 1.1.1.28
   D-Lactate + NAD+ <-> H+ + NADH + Pyruvate  (cytosol)
   Genes: USA300HOU_RS13685
   Rhea 16370, 16371; KEGG R00704; MetaNetX MNXR101037

47. L-lactate dehydrogenase, EC 1.1.1.27
   L-Lactate + NAD+ <-> H+ + NADH + Pyruvate  (cytosol)
   Genes: USA300HOU_RS14100 or USA300HOU_RS01245
   Rhea 23447, 23445; KEGG R00703; MetaNetX MNXR101040

48. Pyruvate carboxylase, EC 6.4.1.1
   ATP + Bicarbonate + Pyruvate -> ADP + H+ + Oxaloacetate + Phosphate  (cytosol)
   Genes: USA300HOU_RS05560
   Rhea 20847, 20844; KEGG R00344; MetaNetX MNXR102391

49. Pyruvate dehydrogenase, EC 1.8.1.4, 1.2.1.51, 1.2.4.1, 2.3.1.12
   CoA + NAD+ + Pyruvate -> Acetyl-CoA + CO2 + NADH  (cytosol)
   Genes: USA300HOU_RS05455 and USA300HOU_RS05460 and USA300HOU_RS05470 and USA300HOU_RS05465
   Rhea 28043, 28045; KEGG R00209; MetaNetX MNXR102425

50. Pyruvate formate lyase, EC 2.3.1.54
   CoA + Pyruvate -> Acetyl-CoA + Formate  (cytosol)
   Genes: USA300HOU_RS01150 and USA300HOU_RS01155
   Rhea 11847, 11845; KEGG R00212; MetaNetX MNXR102514

51. Pyruvate:menaquinone oxidoreductase
   H2O + Menaquinone 7 + Pyruvate -> Acetate + CO2 + Menaquinol 7  (cytosol)
   Genes: USA300HOU_RS13770

52. Menaquinol oxidase  71 protons
   2 H+ [cytosol] + Menaquinol 7 [cytosol] + 0.5 O2 [cytosol] -> H2O [cytosol] + 2 H+ [extracellular space] + Menaquinone 7 [cytosol]
   Genes: (USA300HOU_RS05275 and USA300HOU_RS05270 and USA300HOU_RS05265 and USA300HOU_RS05280 and USA300HOU_RS05575) or (USA300HOU_RS05410 and USA300HOU_RS05415)
   MetaNetX MNXR97037

53. FADH2 dehydrogenase (menaquinone 7 as acceptor)
   FADH2 + Menaquinone 7 -> FAD + Menaquinol 7  (cytosol)
   Genes: (USA300HOU_RS09450 and USA300HOU_RS04650 and USA300HOU_RS04665 and USA300HOU_RS02275) or (USA300HOU_RS04665 and USA300HOU_RS02280 and USA300HOU_RS02285 and USA300HOU_RS02275)

54. Nitrate reductase
   2 H+ [cytosol] + Menaquinol 7 [cytosol] + Nitrate [cytosol] -> H2O [cytosol] + 2 H+ [extracellular space] + Menaquinone 7 [cytosol] + Nitrite [cytosol]
   Genes: (USA300HOU_RS12950 and USA300HOU_RS12945 and USA300HOU_RS12960 and USA300HOU_RS12955) or (USA300HOU_RS12975 and USA300HOU_RS12970)
   MetaNetX MNXR102059

55. Lactate-quinone oxidoreductase
   L-Lactate + Menaquinone 7 -> Menaquinol 7 + Pyruvate  (cytosol)
   Genes: USA300HOU_RS14130

56. Malate dehydrogenase (menaquinone 7 as acceptor)
   L-Malate + Menaquinone 7 -> Menaquinol 7 + Oxaloacetate  (cytosol)
   Genes: USA300HOU_RS12800

57. NADH dehydrogenase  Menaquinone 7  no proton
   H+ + Menaquinone 7 + NADH -> Menaquinol 7 + NAD+  (cytosol)
   Genes: USA300HOU_RS04665 or USA300HOU_RS04650
   Rhea 35562, 35559; MetaNetX MNXR101871

58. Succinate dehydrogenase dehydrogenase (menaquinone 8 as acceptor)
   FAD + 2 H+ + Menaquinone 7 + Succinate -> FADH2 + Fumarate + Menaquinol 7  (cytosol)
   Genes: USA300HOU_RS05745 and USA300HOU_RS05750 and USA300HOU_RS05740

59. Fumarase, EC 4.2.1.2
   Fumarate + H2O <-> L-Malate  (cytosol)
   Genes: USA300HOU_RS09890
   Rhea 12463, 12461; KEGG R01082; MetaNetX MNXR99705

60. Malic enzyme (NAD), EC 1.1.1.38, 1.1.1.39
   L-Malate + NAD+ -> CO2 + NADH + Pyruvate  (cytosol)
   Genes: USA300HOU_RS09025
   Rhea 12655, 12654; KEGG R00214; MetaNetX MNXR101446

61. Malic enzyme (NADP), EC 1.1.1.40
   L-Malate + NADP+ -> CO2 + NADPH + Pyruvate  (cytosol)
   Genes: USA300HOU_RS09025
   Rhea 18255, 18256; KEGG R00216; MetaNetX MNXR101443

62. Phosphoenolpyruvate carboxylase, EC 4.1.1.31
   CO2 + H2O + Phosphoenolpyruvate -> H+ + Oxaloacetate + Phosphate  (cytosol)
   Genes: USA300HOU_RS06450
   Rhea 23073, 23072; KEGG R00345; MetaNetX MNXR103096

63. Pyruvate dehydrogenase (dihydrolipoamide dehydrogenase) reversible, EC 1.8.1.4
   Dihydrolipoamide + NAD+ -> H+ + Lipoamide + NADH  (cytosol)
   Genes: USA300HOU_RS08115 or USA300HOU_RS05470 or USA300HOU_RS03105
   Rhea 33059, 33060; KEGG R01698; MetaNetX MNXR100066

64. Glucose-1-phosphate adenylyltransferase, EC 2.7.7.27
   ATP + D-Glucose 1-phosphate + H+ -> ADPglucose + Diphosphate  (cytosol)
   Genes: USA300HOU_RS13545
   Rhea 12122, 12121; KEGG R00948; MetaNetX MNXR100243

65. 6-phosphogluconolactonase, EC 3.1.1.31
   6-phospho-D-glucono-1,5-lactone + H2O <-> 6-Phospho-D-gluconate + H+  (cytosol)
   Genes: USA300HOU_RS10440
   Rhea 12559, 12556; KEGG R02035; MetaNetX MNXR102539

66. Phosphogluconate dehydrogenase, EC 1.1.1.44, 1.1.1.351
   6-Phospho-D-gluconate + NADP+ -> CO2 + NADPH + D-Ribulose 5-phosphate  (cytosol)
   Genes: USA300HOU_RS08075
   Rhea 10116, 10117; KEGG R01528; MetaNetX MNXR100389

67. Ribulose 5-phosphate 3-epimerase, EC 5.1.3.1
   D-Ribulose 5-phosphate <-> D-Xylulose 5-phosphate  (cytosol)
   Genes: USA300HOU_RS06140
   Rhea 13677, 13680; KEGG R01529; MetaNetX MNXR104083

68. Ribose-5-phosphate isomerase, EC 5.3.1.6
   Alpha-D-Ribose 5-phosphate <-> D-Ribulose 5-phosphate  (cytosol)
   Genes: USA300HOU_RS12640
   MetaNetX MNXR104084

69. Phosphoglycerate mutase, EC 5.4.2.1, 5.4.2.11, 5.4.2.12
   D-Glycerate 2-phosphate <-> 3-Phospho-D-glycerate  (cytosol)
   Genes: USA300HOU_RS04200 or USA300HOU_RS01995 or USA300HOU_RS13070
   Rhea 15902, 15903; KEGG R01518; MetaNetX MNXR102547

70. D-ribulokinase (reversible)
   ATP + D-Ribulose -> ADP + D-Ribulose 5-phosphate  (cytosol)
   Genes: USA300HOU_RS02900

71. Inorganic diphosphatase, EC 3.6.1.1
   H2O + Diphosphate -> H+ + 2 Phosphate  (cytosol)
   Genes: USA300HOU_RS10425
   Rhea 24577, 24576; KEGG R00004; MetaNetX MNXR100808

72. L-serine deaminase, EC 4.3.1.15, 4.3.1.19, 4.3.1.17
   L-Serine -> Ammonium + Pyruvate  (cytosol)
   Genes: USA300HOU_RS13725 and USA300HOU_RS13730
   Rhea 19170, 19169; KEGG R00220, R00223; MetaNetX MNXR104339

73. Thioredoxin reductase (NADPH), EC 1.8.1.9, 1.6.4.5
   H+ + NADPH + Oxidized thioredoxin -> NADP+ + Reduced thioredoxin  (cytosol)
   Genes: USA300HOU_RS04135 or USA300HOU_RS05405 or USA300HOU_RS07580
   KEGG R02016; MetaNetX MNXR104766

Genes: USA300HOU_RS00795, USA300HOU_RS01380, USA300HOU_RS05075, USA300HOU_RS00765, USA300HOU_RS09075, USA300HOU_RS05460, USA300HOU_RS05455, USA300HOU_RS06870, USA300HOU_RS07205, USA300HOU_RS07210, USA300HOU_RS09200, USA300HOU_RS07155, USA300HOU_RS03800, USA300HOU_RS09485, USA300HOU_RS03215, USA300HOU_RS12825, USA300HOU_RS00275, USA300HOU_RS00665, USA300HOU_RS11380, USA300HOU_RS11355, USA300HOU_RS11375, USA300HOU_RS11360, USA300HOU_RS11365, USA300HOU_RS11395, USA300HOU_RS11385, USA300HOU_RS11390, USA300HOU_RS11370, USA300HOU_RS05275, USA300HOU_RS05270, USA300HOU_RS05265, USA300HOU_RS05280, USA300HOU_RS05575, USA300HOU_RS05410, USA300HOU_RS05415, USA300HOU_RS08985, USA300HOU_RS00635, USA300HOU_RS04205, USA300HOU_RS09450, USA300HOU_RS04650, USA300HOU_RS04665, USA300HOU_RS02275, USA300HOU_RS02280, USA300HOU_RS02285, USA300HOU_RS14125, USA300HOU_RS11470, USA300HOU_RS13640, USA300HOU_RS04185, USA300HOU_RS08940, USA300HOU_RS09890, USA300HOU_RS02375, USA300HOU_RS02380, USA300HOU_RS13545, USA300HOU_RS06590, USA300HOU_RS04750, USA300HOU_RS02735, USA300HOU_RS02730, USA300HOU_RS08980, USA300HOU_RS14130, USA300HOU_RS13685, USA300HOU_RS14100, USA300HOU_RS01245, USA300HOU_RS12800, USA300HOU_RS09025, USA300HOU_RS12950, USA300HOU_RS12945, USA300HOU_RS12960, USA300HOU_RS12955, USA300HOU_RS12975, USA300HOU_RS12970, USA300HOU_RS05560, USA300HOU_RS08075, USA300HOU_RS05470, USA300HOU_RS05465, USA300HOU_RS08115, USA300HOU_RS03105, USA300HOU_RS09010, USA300HOU_RS01150, USA300HOU_RS01155, USA300HOU_RS04775, USA300HOU_RS04190, USA300HOU_RS10440, USA300HOU_RS04200, USA300HOU_RS01995, USA300HOU_RS13070, USA300HOU_RS09005, USA300HOU_RS13770, USA300HOU_RS02900, USA300HOU_RS10425, USA300HOU_RS06450, USA300HOU_RS09500, USA300HOU_RS13725, USA300HOU_RS13730, USA300HOU_RS06140, USA300HOU_RS12640, USA300HOU_RS03075, USA300HOU_RS06830, USA300HOU_RS04195, USA300HOU_RS04135, USA300HOU_RS05405, USA300HOU_RS07580, USA300HOU_RS05745, USA300HOU_RS05750, USA300HOU_RS05740, USA300HOU_RS06265, USA300HOU_RS06270, USA300HOU_RS09455